L-histidine degradation into L-glutamate in Yersinia pestis bv. Antiqua (strain Antiqua)

Class: Amino-acid degradation

Sub-pathway: N-formimidoyl-L-glutamate from L-histidine
Step 2 of 3: Urocanate hydratase, gene hutU (YPA_4105), UniProt Q1C0F6, EC 4.2.1.49
  4-imidazolone-5-propanoate = trans-urocanate + H2O [RHEA:13101]
  Cofactors: NAD(+)
  Location: Cytoplasm
  Function: Catalyzes the conversion of urocanate to 4-imidazolone-5-propionate.
  Evidence for the pathway: by sequence model
Step 3 of 3: Imidazolonepropionase, gene hutI (YPA_1354), UniProt Q1C8A1, EC 3.5.2.7
  4-imidazolone-5-propanoate + H2O = N-formimidoyl-L-glutamate [RHEA:23660]
  Cofactors: Zn(2+), Fe(3+)
  Location: Cytoplasm
  Function: Catalyzes the hydrolytic cleavage of the carbon-nitrogen bond in imidazolone-5-propanoate to yield N-formimidoyl-L-glutamate. It is the third step in the universal histidine degradation pathway.
  Evidence for the pathway: by sequence model
